Pathway figure: Chronic subordination stress selectively downregulates the insulin signaling pathway in liver and skeletal muscle but not in adipose tissue of male mice
Paper: Chronic subordination stress selectively downregulates the insulin signaling pathway in liver and skeletal muscle but not in adipose tissue of male mice. Valentina Sanghez, et al. Stress. 2016 Mar 3;19(2):214-224. PMC4841025, F7
Automatic matches of the figure's words to Homo sapiens gene names (unchecked): MTOR, TEF, TNF, TRAF2, CHUK, PRKCA, PRKCE, SOCS3, STAT3, LEP, JAK2, PRKAA1, PPARA, ACACB

Caption: Adipokine signaling pathway analysis in the pWAT in subordinate (SUB) and dominant (DOM) mice fed standard diet compared to controls (CON), based on PCR data from tissues shown in . Sub-pathways significantly upregulated in the condition of interest (SUB or DOM) compared to CON are represented with all this group of nodes in red. Sub-pathways significantly downregulated are represented with all the nodes in blue. SUB showed an upregulation in glucose uptake an adiponectin sub-pathways while DOM showed a downregulation compared to CON. Further details on the representation of the pathway analysis appear in Figure S3. This figure will be best described with colors at the online version.
